Organism: Mus musculus

Receptors in cell-cell communication lists:
1. Lilrb4a (Leukocyte immunoglobulin-like receptor subfamily B member 4A): listed by CellChatDB v2, ConnectomeDB2025; [this ligand] signalling; cell-cell contact; PMID 19283782
2. Pira2: listed by CellChatDB v2; [this ligand] signalling; cell-cell contact; PMID 19283782

Ligand: Lair1
Protein name: Leukocyte-associated immunoglobulin-like receptor 1